AF440781 | Monen_00010 | 1038 | 1 | - | putative NADP-specific glutamate dehydrogenase(fragment) | gdhA | | 5.1 general function |
AF440781 | Monen_00020 | 2140 | 1220 | - | putative dihydrodipicolinate synthase | dapA | | 5.1 general function |
AF440781 | Monen_00030 | 2211 | 3152 | + | putative LysR family transcriptional regulator | | | 4.1 transcriptional regulator |
AF440781 | Monen_00040 | 3264 | 3680 | + | hypothetical protein | | | 5.4 hypothetical protein |
AF440781 | Monen_00050 | 4307 | 3684 | - | hypothetical protein | | | 5.4 hypothetical protein |
AF440781 | Monen_00060 | 4570 | 4758 | + | hypothetical protein | | | 5.4 hypothetical protein |
AF440781 | Monen_00070 | 5058 | 5612 | + | hypothetical protein | | | 5.4 hypothetical protein |
AF440781 | Monen_00080 | 6010 | 5693 | - | polyketide synthase | acpX | modification base | 1.1 PKS |
AF440781 | Monen_00090 | 8531 | 6045 | - | polyketide synthase | ksX | modification base | 1.1 PKS |
AF440781 | Monen_00100 | 9542 | 8643 | - | thioesterase | monCII | unusual type | 1.4 Other |
AF440781 | Monen_00110 | 10426 | 9596 | - | putative O-methyltransferase | monE | C-3 | 3.2 modification methylation |
AF440781 | Monen_00120 | 10656 | 12191 | + | putative drug resistance transporter | monT | | 4.3 transport |
AF440781 | Monen_00130 | 12205 | 12780 | + | putative TetR family transcriptional regulator | monRII | | 4.1 transcriptional regulator |
AF440781 | Monen_00140 | 13829 | 13023 | - | putative type II thioesterase | monAIX | type II thioesterase | 1.4 Other |
AF440781 | Monen_00150 | 14121 | 23198 | + | polyketide synthase | monAI | | 1.1 PKS |
AF440781 | Monen_00160 | 23205 | 29921 | + | polyketide synthase | monAII | | 1.1 PKS |
AF440781 | Monen_00170 | 29974 | 42372 | + | polyketide synthase | monAIII | | 1.1 PKS |
AF440781 | Monen_00180 | 42448 | 54564 | + | polyketide synthase | monAIV | | 1.1 PKS |
AF440781 | Monen_00190 | 54614 | 66934 | + | polyketide synthase | monAV | | 1.1 PKS |
AF440781 | Monen_00200 | 66952 | 72054 | + | polyketide synthase | monAVI | | 1.1 PKS |
AF440781 | Monen_00210 | 72051 | 74993 | + | putative LuxR family transcriptional regulator | monH | | 4.1 transcriptional regulator |
AF440781 | Monen_00220 | 76541 | 75051 | - | epoxidase | monCI | | 3.3 modification reduction |
AF440781 | Monen_00230 | 76960 | 76538 | - | epoxide hydrolase/cyclase | monBII | | 3.4 other modification |
AF440781 | Monen_00240 | 77450 | 77016 | - | epoxide hydrolase/cyclase | monBI | | 3.4 other modification |
AF440781 | Monen_00250 | 88708 | 77447 | - | polyketide synthase | monAVIII | | 1.1 PKS |
AF440781 | Monen_00260 | 93741 | 88816 | - | polyketide synthase | monAVII | | 1.1 PKS |
AF440781 | Monen_00270 | 93981 | 95273 | + | cytochrome P450 | monD | C-26 hydroxylate | 3.3 modification reduction |
AF440781 | Monen_00280 | 96141 | 95338 | - | transcriptional activator | monRI | SARP family | 4.1 transcriptional regulator |
AF440781 | Monen_00290 | 96941 | 96138 | - | type II thioesterase | monAX | type II thioesterase | 1.4 Other |
AF440781 | Monen_00300 | 97580 | 98953 | + | hypothetical protein | | | 5.4 hypothetical protein |
AF440781 | Monen_00310 | 99983 | 98991 | - | putative lipase | | | 5.1 general function |
AF440781 | Monen_00320 | 101433 | 100507 | - | putative cation efflux protein | | | 4.3 transport |
AF440781 | Monen_00330 | 102581 | 101490 | - | putative small-conductance mechanosensitive channel | | | 4.3 transport |
AF440781 | Monen_00340 | 102924 | 103450 | + | putative amidinotransferase(fragment) | amtA | | 5.1 general function | biosynthetic gene cluster (DoBISCUIT) (part 2 of 2)

Organism: Streptomyces virginiae; strain ATCC 15413

- monAVI (Monen_00200, AF440781 66952-72054, +): polyketide synthase. 1.1 PKS
  note: MonAVI
  modules and substrates: 9 malonyl-CoA; dh
  domain order (lower case is inactive): KS - AT - KR - ACP
  PMID 12940979: Analysis of the biosynthetic gene cluster for the polyether antibiotic monensin in Streptomyces cinnamonensis and evidence for the role of monB and monC genes in oxidative cyclization. (Mol Microbiol. , 2003) Curator's comment: monensin生合成 gene clusterの解析論文。 MonAVI: Polyketide synthase module9(KS, AT, dh, KR, ACP)
- monH (Monen_00210, AF440781 72051-74993, +): putative LuxR family transcriptional regulator. 4.1 transcriptional regulator
  note: contains helix-turn-helix motif; similar to RapH; MonH
  PMID 12940979: Analysis of the biosynthetic gene cluster for the polyether antibiotic monensin in Streptomyces cinnamonensis and evidence for the role of monB and monC genes in oxidative cyclization. (Mol Microbiol. , 2003) Curator's comment: monensin生合成 gene clusterの解析論文。 MonH: Transcriptional regulator MonH はPKS clustersに見られるtranscriptional regulatorsのemerging familyに属する。 メンバーはN-terminal ATP-binding domainによって特徴付けられている。 Related Reference ACC Q9ZGI0 NITE Pikro_00180 PmId PMID 11344155: Characterization and analysis of the PikD regulatory factor in the pikromycin biosynthetic pathway of Streptomyces venezuelae. (J Bacteriol. , 2001) PMID 18245260: Enhanced heterologous production of desosaminyl macrolides and their hydroxylated derivatives by overexpression of the pikD regulatory gene in Streptomyces venezuelae. (Appl Environ Microbiol. , 2008) PMID 26608164: Interspecies Complementation of the LuxR Family Pathway-Specific Regulator Involved in Macrolide Biosynthesis. (J Microbiol Biotechnol. , 2016) Curator's comment: BLAST id35% Streptomyces venezuelae_pikD [Pikro_00180]transcriptional regulator -- [PMID: 11344155](2001) pikDは抗生物質産生に必須。pikD deletionによる抗生物質非産生は、plasmidによる相補で回復する。 PikDによって行使される調節のレベルを、pathway中間体の変換と、xylE reporter systemを使ったpromoter probingで見ている。 PikDが媒介する転写調節は、pikRII, pikAI, and desI の発現を調節するpromotersで起こるが、pikRI or pikCを調節するpromotersでは起こらない。 --- [PMID: 18245260](2008) S.venezuelae ATCC 15439のPKS genes deletion mutantにtylosin PKS genesを導入した株と、さらにpikDの追加コピーを入れた
- monCI (Monen_00220, AF440781 76541-75051, -): epoxidase. 3.3 modification reduction
  note: FAD dependent monooxygenase; MonC1
  PMID 12940979: Analysis of the biosynthetic gene cluster for the polyether antibiotic monensin in Streptomyces cinnamonensis and evidence for the role of monB and monC genes in oxidative cyclization. (Mol Microbiol. , 2003) PMID 16217816: Accumulation of an E,E,E-triene by the monensin-producing polyketide synthase when oxidative cyclization is blocked. (Angew Chem Int Ed Engl. , 2005) Curator's comment: [PMID: 12940979](2003) monensin生合成 gene clusterの解析論文。 MonCI: Epoxidase monCIのS. coelicolorにおける異種性発現で、linaloolをepoxidizeする能力が10-20倍に増加することを確認している。 --- [PMID: 16217816](2005) monCI を削除されたmutantは、E-, E-, E-立体配置を持ったtriene shunt metaboliteを蓄積した。
- monBII (Monen_00230, AF440781 76960-76538, -): epoxide hydrolase/cyclase. 3.4 other modification
  note: MonBII
  PMID 12940979: Analysis of the biosynthetic gene cluster for the polyether antibiotic monensin in Streptomyces cinnamonensis and evidence for the role of monB and monC genes in oxidative cyclization. (Mol Microbiol. , 2003) PMID 16632258: Evidence for the role of the monB genes in polyether ring formation during monensin biosynthesis. (Chem Biol. , 2006) PMID 24320215: Allosteric regulation of epoxide opening cascades by a pair of epoxide hydrolases in monensin biosynthesis. (ACS Chem Biol. , 2014) Curator's comment: [PMID: 12940979](2003) monensin生合成 gene clusterの解析論文。 MonBII: Isomerase MonBI and MonBII のN末は、3-ketosteroid isomerasesに低いが明らかな類似を示す。 MonBI and MonBII 同士はid48%(今回の結果では33%)。 AB-delta-BII (monBII deletion strain)は細胞内にも細胞外にもmonensinなし。 AB-delta-BII はcloned monBII geneによって相補され、monensin A and B産生を回復する。 --- [PMID: 16632258](2006) monBI and/or monBII genesの削除は、monensins A and Bの代わりにC-3-O-demethylmonensinsと多くのminor components(C-9-epi-monensin Aを含む)のmixtureを産生する株をもたらす。これら全てのminor componentsは、酸の処理によってmonensinsに効率的に変換された。 MonBI- and MonBII-欠損mutantsの産物のパターンは同一。 よってepoxide開環と随伴性のpolyether環形成がMonB enzymesによって触媒されると示唆される。 これに一致して、MonB-type enzymesの構造がRhodococcus erythropolis由来limonene-1,2-epoxide hydrolaseの構造に近しく似ていることがhomology modelingで示された。 MonBI and MonBIIがheterodimerを形成し、epoxide hydrolase/cyclaseとして働くことが提唱されている。 MonBI, MonBII それぞれの役割はわかっていない。 --- [PMID:24320215](2013) abstract epoxide opening reactionsで、MonBII 単独では1つめの環化しか触媒できないが、MonBII と触媒的に不活性なMonBI mutantがbisepoxide基質類似体
- monBI (Monen_00240, AF440781 77450-77016, -): epoxide hydrolase/cyclase. 3.4 other modification
  note: MonBI
  PMID 12940979: Analysis of the biosynthetic gene cluster for the polyether antibiotic monensin in Streptomyces cinnamonensis and evidence for the role of monB and monC genes in oxidative cyclization. (Mol Microbiol. , 2003) PMID 16632258: Evidence for the role of the monB genes in polyether ring formation during monensin biosynthesis. (Chem Biol. , 2006) PMID 24320215: Allosteric regulation of epoxide opening cascades by a pair of epoxide hydrolases in monensin biosynthesis. (ACS Chem Biol. , 2014) Curator's comment: [PMID: 12940979](2003) monensin生合成 gene clusterの解析論文。 MonBI: Isomerase MonBI and MonBII のN末は、3-ketosteroid isomerasesに低いが明らかな類似を示す。 MonBI and MonBII 同士はid48%(今回の結果では31%)。 Comomonas testosteroni 3-ketosteroid isomeraseともN末で相同性があるが、active site residues Tyr14→Hisに置換されている。 --- [PMID: 16632258](2006) monBI and/or monBII genesの削除は、monensins A and Bの代わりにC-3-O-demethylmonensinsと多くのminor components(C-9-epi-monensin Aを含む)のmixtureを産生する株をもたらす。これら全てのminor componentsは、酸の処理によってmonensinsに効率的に変換された。 MonBI- and MonBII-欠損mutantsの産物のパターンは同一。 よってepoxide開環と随伴性のpolyether環形成がMonB enzymesによって触媒されると示唆される。 これに一致して、MonB-type enzymesの構造がRhodococcus erythropolis由来limonene-1,2-epoxide hydrolaseの構造に近しく似ていることがhomology modelingで示された。 MonBI and MonBIIがheterodimerを形成し、epoxide hydrolase/cyclaseとして働くことが提唱されている。 MonBI, MonBII それぞれの役割はわかっていない。 --- [PMID:24320215](2013) abstract epoxide opening reactionsで、MonBII 単独では1つめの環化しか触媒できないが、MonBII と触媒的に不活性なMonBI mutantがbisepoxide基質類似体の2段階反応を触媒し、2環産物を産生することを発見した。
- monAVIII (Monen_00250, AF440781 88708-77447, -): polyketide synthase. 1.1 PKS
  note: MonAVIII
  modules and substrates: 11 methylmalonyl-CoA; 12 methylmalonyl-CoA; er
  domain order (lower case is inactive): KS - AT - KR - ACP - KS - AT - dh - KR - ACP
  PMID 12940979: Analysis of the biosynthetic gene cluster for the polyether antibiotic monensin in Streptomyces cinnamonensis and evidence for the role of monB and monC genes in oxidative cyclization. (Mol Microbiol. , 2003) Curator's comment: monensin生合成 gene clusterの解析論文。 MonAVIII: Polyketide synthase module11(KS, AT, KR, ACP), module12(KS, AT, dh, er, KR, ACP) module 12はmonensin PKSの最終moduleだがTE domainを含んでいない。 (MonCIIがpolyketide chain releaseを担うthioesterase)
- monAVII (Monen_00260, AF440781 93741-88816, -): polyketide synthase. 1.1 PKS
  note: MonAVII
  modules and substrates: 10 methylmalonyl-CoA
  domain order (lower case is inactive): KS - AT - KR - ACP
  PMID 12940979: Analysis of the biosynthetic gene cluster for the polyether antibiotic monensin in Streptomyces cinnamonensis and evidence for the role of monB and monC genes in oxidative cyclization. (Mol Microbiol. , 2003) Curator's comment: monensin生合成 gene clusterの解析論文。 MonAVII: Polyketide synthase module10(KS, AT, KR, ACP)
- monD (Monen_00270, AF440781 93981-95273, +): cytochrome P450. C-26 hydroxylate; 3.3 modification reduction
  note: cytochrome P450; MonD
  PMID 12940979: Analysis of the biosynthetic gene cluster for the polyether antibiotic monensin in Streptomyces cinnamonensis and evidence for the role of monB and monC genes in oxidative cyclization. (Mol Microbiol. , 2003) PMID 8017935: Production of 26-deoxymonensins A and B by Streptomyces cinnamonensis in the presence of Metyrapone. (Appl Environ Microbiol. , 1994) Curator's comment: [PMID: 12940979](2003) monensin生合成 gene clusterの解析論文。 MonD: Hydroxylase S.cinnamonensisがcytochrome P450 enzymesの強力な特異的inhibitorであるmetyrapone存在下で培養されたとき、C-26 dehydroxy-monensinsが形成された。→Ref[PMID: 8017935](1994) これに一致して、monDはpolyketide biosynthetic gene clusters由来の信頼できるcytochrome P450 enzymes(eryF hydroxylaseなど)に有意な配列類似がある。
- monRI (Monen_00280, AF440781 96141-95338, -): transcriptional activator. SARP family; 4.1 transcriptional regulator
  note: afsR family regulator protein; pathway-specific; MonRI
  PMID 12940979: Analysis of the biosynthetic gene cluster for the polyether antibiotic monensin in Streptomyces cinnamonensis and evidence for the role of monB and monC genes in oxidative cyclization. (Mol Microbiol. , 2003) Curator's comment: monensin生合成 gene clusterの解析論文。 MonRI: Transcriptional regulator MonRI は、SARP familyのpathway-specific activatorsに相同性あり。 monRI をpromoter下に入れて過剰発現させるとmonensin産生が増えることを確認している。
- monAX (Monen_00290, AF440781 96941-96138, -): type II thioesterase. type II thioesterase; 1.4 Other
  note: MonAX
  PMID 12940979: Analysis of the biosynthetic gene cluster for the polyether antibiotic monensin in Streptomyces cinnamonensis and evidence for the role of monB and monC genes in oxidative cyclization. (Mol Microbiol. , 2003) PMID 16984884: Identification of NanE as the thioesterase for polyether chain release in nanchangmycin biosynthesis. (Chem Biol. , 2006) Curator's comment: [PMID: 12940979](2003) monensin生合成 gene clusterの解析論文。 MonAX: Thioesterase monAIX and monAXは相互の配列相同性がある。 これらはrifamycin, tylosin, erythromycin生合成のtype II thioesteraseに相同性が最も高い。 C末がmonRI と4bp overlapあり。 (PKS last moduleにTE domainがないことから、どちらかがそのために機能するかもしれないとしているが、2006年にmonCII によるTE活性が報告されている。) --- [PMID: 16984884](2006) 対照実験として。 MonAXはdiketide-SNACを加水分解したが、polyether-SNACを加水分解しなかった。 よって、polyether鎖の放出には関与しない。
- Monen_00300 (Monen_00300, AF440781 97580-98953, +): hypothetical protein. 5.4 hypothetical protein
  note: conserved hypothetical protein; SCN_30
  PMID 12940979: Analysis of the biosynthetic gene cluster for the polyether antibiotic monensin in Streptomyces cinnamonensis and evidence for the role of monB and monC genes in oxidative cyclization. (Mol Microbiol. , 2003) Curator's comment: monensin生合成 gene clusterの解析論文。 ORF30: Coenzyme F390 synthetase 論文内に詳細なし。 Fig. 2だとcapKに相当。
- Monen_00310 (Monen_00310, AF440781 99983-98991, -): putative lipase. 5.1 general function
  note: SCN_31
  PMID 12940979: Analysis of the biosynthetic gene cluster for the polyether antibiotic monensin in Streptomyces cinnamonensis and evidence for the role of monB and monC genes in oxidative cyclization. (Mol Microbiol. , 2003) Curator's comment: monensin生合成 gene clusterの解析論文。 ORF31: Lipase B 論文に詳細記載なし。 Fig. 2だとlipBに相当。 Related Reference ACC P41365 PmId PMID 8527460: Crystallographic and molecular-modeling studies of lipase B from Candida antarctica reveal a stereospecificity pocket for secondary alcohols. (Biochemistry. , 1995) Curator's comment: 19th(P41365) 31%, 5e-17 Candida antarctica Lipase B(EC 3.1.1.3) 結晶構造解析 -- monensin ORF31で、active site 3つは保存されているが、Glycosylation site N→R ACC O33969 PmId PMID 9293006: Genetic and biochemical characterization of a new extracellular lipase from Streptomyces cinnamomeus. (Appl Environ Microbiol. , 1997) Curator's comment: 29th(O33969) 34%, 2e-09 Streptomyces cinnamoneus Lipase LipA S.cinnamoneus_lipA遺伝子を単離し、クローニングおよびシークエンス解析。 S.cinnamoneus_lipAタンパク発現ベクターをいくつか構築し、E.coliやS.lividansの形質転換体を作製。 -->lipase活性を確認。 The lipase showed highest activity with C(6) and C(18) triglycerides; no activity was observed with phospholipids, Tween 20, or p-nitrophenylesters. -- monensin ORF31で、active siteは保存されているが、Glycosylation siteは保存されていない。
- Monen_00320 (Monen_00320, AF440781 101433-100507, -): putative cation efflux protein. 4.3 transport
  note: SCN_32
  PMID 12940979: Analysis of the biosynthetic gene cluster for the polyether antibiotic monensin in Streptomyces cinnamonensis and evidence for the role of monB and monC genes in oxidative cyclization. (Mol Microbiol. , 2003) Curator's comment: monensin生合成 gene clusterの解析論文。 ORF32: Co-Zn-Cd resistance protein 論文に詳細記載なし。 Fig. 2だとORF31に相当。 Related Reference ACC O07084 PmId PMID 9099864: A Bacillus subtilis locus encoding several gene products affecting transport of cations. (Gene. , 1997) PMID 12100555: An antiport mechanism for a member of the cation diffusion facilitator family: divalent cations efflux in exchange for K+ and H+. (Mol Microbiol. , 2002) Curator's comment: 117th(O07084) 35%, 3e-54 Bacillus subtilis_czcD Cadmium, cobalt and zinc/H(+)-K(+) antiporter -- [PMID: 9099864](1997) abstract E.coli TK2420 (Kイオン取込不能)株を相補する、B.subtilisの3.6Kb DNA断片の解析。 insertional mutagenesisやサブクローニングから、E.coli_trkAのホモログを単離。 また、DNAシークエンス解析により、3つのORFをさらに含んでいた。 ・A.eutrophus_czcDホモログ ・lysR-typeの制御遺伝子; E.coli_nhaA欠損株のNaイオン抵抗性を相補 ・orfD; no significant similarity --- [PMID: 12100555](2002) B.subtilis_czcDの機能解析。 Zn(2+)を排出し、K(+)の取り込みを行うantiporter. 他に、Co(2+)およびCd(2+)の排出能を持ち、H(+)の取り込み能を持つとしている。 czcDと同じオペロンに含まれるoxidoreductaseであるczcOは、czcDの活性を少し上昇させる。 しかし、czcOは膜タンパクでもなければ、単独でのantiporterとしての活性は無し。 ACC P13512 PmId PMID 2678100: Expression and nucleotide sequence of a plasmid-determined divalent cation efflux system from Alcaligenes eutrophus. (Proc Natl Acad Sci U S A. , 1989) PMID 9044283: Two-component reg
- Monen_00330 (Monen_00330, AF440781 102581-101490, -): putative small-conductance mechanosensitive channel. 4.3 transport
  note: SCN_33
  PMID 12940979: Analysis of the biosynthetic gene cluster for the polyether antibiotic monensin in Streptomyces cinnamonensis and evidence for the role of monB and monC genes in oxidative cyclization. (Mol Microbiol. , 2003) Curator's comment: monensin生合成 gene clusterの解析論文。 ORF33: Unknown 論文には詳細記載なし。 Fig. 2だとORF32に相当。 Related Reference ACC P0C0S1 PmId PMID 12015316: Functional design of bacterial mechanosensitive channels. Comparisons and contrasts illuminated by random mutagenesis. (J Biol Chem. , 2002) PMID 10202137: Protection of Escherichia coli cells against extreme turgor by activation of MscS and MscL mechanosensitive channels: identification of genes required for MscS activity. (EMBO J. , 1999) PMID 12446901: Crystal structure of Escherichia coli MscS, a voltage-modulated and mechanosensitive channel. (Science. , 2002) PMID 12080120: Purification of the small mechanosensitive channel of Escherichia coli (MscS): the subunit structure, conduction, and gating characteristics in liposomes. (Biophys J. , 2002) Curator's comment: 189th(P0C0S1) 29%, 9e-23 Escherichia coli (strain K12)_mscS Small-conductance mechanosensitive channel 大腸菌のSmall-conductance mechanosensitive channelの精製、リポソームでの構造、電動、開閉機構について。 その他にも結晶構造解析の論文も含め多数、関連論文あり。
- amtA (Monen_00340, AF440781 102924-103450, +): putative amidinotransferase(fragment). 5.1 general function

PKS Type: TypeI modular
Starter Unit: malonyl-CoA
Chain Length: 13
Sugar Unit: none
Classification: Polyether
Activity: Antibacterial, Ionophore, Antiprotozoal
Composition: A: C36H62O11, B: C35H60O11, C: C37H64O11, Monensin

References
Production of 26-deoxymonensins A and B by Streptomyces cinnamonensis in the presence of Metyrapone. Pospisil S, Sedmera P, Havlicek V, Tax J. Appl Environ Microbiol. 60 (1994) 1561-4, PMID 8017935
Engineering of complex polyketide biosynthesis--insights from sequencing of the monensin biosynthetic gene cluster. Leadlay PF, Staunton J, Oliynyk M, Bisang C, Cortes J, Frost E, Hughes-Thomas ZA, Jones MA, Kendrew SG, Lester JB, Long PF, McArthur HA, McCormick EL, Oliynyk Z, Stark CB, Wilkinson CJ. J Ind Microbiol Biotechnol. 27 (2001) 360-7, PMID 11774001
Analysis of the biosynthetic gene cluster for the polyether antibiotic monensin in Streptomyces cinnamonensis and evidence for the role of monB and monC genes in oxidative cyclization. Oliynyk M, Stark CB, Bhatt A, Jones MA, Hughes-Thomas ZA, Wilkinson C, Oliynyk Z, Demydchuk Y, Staunton J, Leadlay PF. Mol Microbiol. 49 (2003) 1179-90, PMID 12940979
Accumulation of an E,E,E-triene by the monensin-producing polyketide synthase when oxidative cyclization is blocked. Bhatt A, Stark CB, Harvey BM, Gallimore AR, Demydchuk YA, Spencer JB, Staunton J, Leadlay PF. Angew Chem Int Ed Engl. 44 (2005) 7075-8, PMID 16217816
Evidence for the role of the monB genes in polyether ring formation during monensin biosynthesis. Gallimore AR, Stark CB, Bhatt A, Harvey BM, Demydchuk Y, Bolanos-Garcia V, Fowler DJ, Staunton J, Leadlay PF, Spencer JB. Chem Biol. 13 (2006) 453-60, PMID 16632258
Evidence that a novel thioesterase is responsible for polyketide chain release during biosynthesis of the polyether ionophore monensin. Harvey BM, Hong H, Jones MA, Hughes-Thomas ZA, Goss RM, Heathcote ML, Bolanos-Garcia VM, Kroutil W, Staunton J, Leadlay PF, Spencer JB. Chembiochem. 7 (2006) 1435-42, PMID 16897798
Identification of NanE as the thioesterase for polyether chain release in nanchangmycin biosynthesis. Liu T, You D, Valenzano C, Sun Y, Li J, Yu Q, Zhou X, Cane DE, Deng Z. Chem Biol. 13 (2006) 945-55, PMID 16984884
Allosteric regulation of epoxide opening cascades by a pair of epoxide hydrolases in monensin biosynthesis. Minami A, Ose T, Sato K, Oikawa A, Kuroki K, Maenaka K, Oguri H, Oikawa H. ACS Chem Biol. 9 (2014) 562-9, PMID 24320215
Predicted incorporation of non-native substrates by a polyketide synthase yields bioactive natural product derivatives. Bravo-Rodriguez K, Ismail-Ali AF, Klopries S, Kushnir S, Ismail S, Fansa EK, Wittinghofer A, Schulz F, Sanchez-Garcia E. Chembiochem. 15 (2014) 1991-7, PMID 25044264